Relations of Homo sapiens GPR15 in Comparative Toxicogenomics Database, through Pathway Commons

GPR15 is affected by Arsenic Trioxide [PMID 20458559]; aristolochic acid A [PMID 33212167]; benzo[a]pyrene [PMID 27901495, 30453624]; diuron [PMID 35967413]; methcathinone [PMID 22303338]; valproic acid [PMID 29154799].